Blarinasin-1 (gene KLK1, UniProt Q5FBW2, HMDBP12686); also called Kallikrein-1

Organism: Blarina brevicauda
EC: 3.4.21.-
Specific function: A kallikrein-like protease. It preferentially converts human high-molecular-weight kininogen (HK) to bradykinin. Displays broad substrate specificity in vitro, with highest activity toward Boc-Val-Leu-Lys-MCA, Boc-Glu-Lys-Lys-MCA, Boc-Glu(OBzl)-Ala-Arg-MCA, Boc-Val-Pro-Arg-MCA, ZPhe-Arg-MCA and Pro-Phe-Arg-MCA. Has preference for Arg and Lys in position P1 and hydrophobic residues in position P2. Is not toxic to mice.
Domains: Trypsin (PF00089)

Associated metabolites
Boc-val-pro-arg-mca; Pro-phe-arg-mca

Gene Ontology
Cellular component: extracellular region
Molecular function: serine-type endopeptidase activity

References
PMID 15843162